MNXR133494: tRNA-guanosine(34) preQ1 transglycosylase

Reaction: tRNA hypoxanthine (MNXM114732) + guanine (MNXM733114) = hypoxanthine (MNXM732487) + tRNA guanine (MNXM735036)
Not balanced or not checked.
Compounds:
- tRNA hypoxanthine (MNXM114732; keggC:C20451), C20H29N4O20P3*2, charge 0, SMILES [*][C@@H]1O[C@H](COP(=O)(O)O[C@H]2[C@@H](O)[C@H](N3C=NC4=C3N=CNC4=O)O[C@@H]2COP(=O)(O)O[C@H]2[C@@H](O)[C@H]([*])O[C@@H]2COP(=O)(O)O)[C@@H](O)[C@H]1O
- guanine (MNXM733114; chebi:16235), C5H5N5O, charge 0, SMILES NC1=NC2=C(N=CN2)C(=O)N1
- hypoxanthine (MNXM732487; chebi:17368), C5H4N4O, charge 0, SMILES O=C1NC=NC2=C1NC=N2
- tRNA guanine (MNXM735036; sabiorkM:5923), C20H29N5O17P2*2, charge 0, SMILES [*]C1OC(CO)C(OP(=O)(O)OCC2OC([*])C(O)C2OP(=O)(O)OCC2OC(N3C=NC4=C3N=C(N)NC4=O)C(O)C2O)C1O
EC numbers: 2.4.2.29 (tRNA-guanosine(34) preQ1 transglycosylase)

The same reaction in each source database:
- SABIO-RK 7812: Hypoxanthine + tRNA guanine = Guanine + tRNA hypoxanthine
